MNXR192232: R07892

Reaction: FADH2 (MNXM1105762) + trans-2-Enoyl-OPC6-CoA (MNXM1363920) = FAD (MNXM1364149) + 2 H(+) (MNXM1) + OPC-6-CoA (MNXM738499)
Mass and charge balanced.
Compounds:
- FADH2 (MNXM1105762; chebi:58307), C27H33N9O15P2, charge -2, SMILES CC1=CC2=C(C=C1C)N(C[C@H](O)[C@H](O)[C@H](O)COP(=O)([O-])OP(=O)([O-])OC[C@H]1O[C@@H](N3C=NC4=C3N=CN=C4N)[C@H](O)[C@@H]1O)C1=C(N2)C(=O)NC(=O)N1
- trans-2-Enoyl-OPC6-CoA (MNXM1363920; keggC:C16332), C37H58N7O18P3S, charge 0, SMILES CC/C=C\C[C@@H]1C(=O)CC[C@@H]1CCC/C=C/C(=O)SCCNC(=O)CCNC(=O)[C@H](O)C(C)(C)COP(=O)(O)OP(=O)(O)OC[C@H]1O[C@@H](N2C=NC3=C2N=CN=C3N)[C@H](O)[C@@H]1OP(=O)(O)O
- FAD (MNXM1364149; chebi:57692), C27H33N9O15P2, charge 0, SMILES CC1=CC2=C(C=C1C)N(C[C@H](O)[C@H](O)[C@H](O)COP(=O)(O)OP(=O)(O)OC[C@H]1O[C@@H](N3C=NC4=C3N=CN=C4N)[C@H](O)[C@@H]1O)C1=NC(=O)NC(=O)C1=N2
- H(+) (MNXM1; mnx:PROTON), H, charge 1, SMILES [H+]
- OPC-6-CoA (MNXM738499; chebi:138431), C37H56N7O18P3S, charge -4, SMILES CC/C=C\C[C@@H]1C(=O)CC[C@@H]1CCCCCC(=O)SCCNC(=O)CCNC(=O)[C@H](O)C(C)(C)COP(=O)([O-])OP(=O)([O-])OC[C@H]1O[C@@H](N2C=NC3=C2N=CN=C3N)[C@H](O)[C@@H]1OP(=O)([O-])[O-]
EC numbers: 1.3.3.6 (acyl-CoA oxidase)

The same reaction in each source database:
- KEGG R07892: OPC6-CoA + FAD <=> trans-2-Enoyl-OPC6-CoA + FADH2
- ModelSEED rxn07682 (R07892): FAD + OPC6-CoA = FADH2 + trans-2-Enoyl-OPC6-CoA
- ModelSEED rxn31879 (rxn970_x): FAD + OPC6-CoA = FADH2 + OPC6-trans-2-enoyl-CoA
